MNXR182887: 2-Oxoadipate:lipoamde 2-oxidoreductase(decarboxylating and acceptor-succinylating)

Reaction: CO2 (MNXM13) + S-Glutaryldihydrolipoamide-E (MNXM740466) = 2-oxoadipate (MNXM263) + Enzyme N6-(lipoyl)lysine (MNXM741255)
Not balanced or not checked.

The same reaction in each source database:
- ModelSEED rxn39315 (2-Oxoadipate:lipoamde 2-oxidoreductase(decarboxylating and acceptor-succinylating)): H+ + 2-Oxoadipate + Enzyme N6-(lipoyl)lysine = CO2 + S-Glutaryldihydrolipoamide-E
